daminozide
Drosophila melanogaster, Comparative Toxicogenomics Database, MeSH C014499

Daminozide results in increased expression of mRNA:
- Ace, exex, nAChRbeta1, rut (PMID 38851594)

Daminozide results in decreased expression of mRNA:
- CrebB, Pka-C1 (PMID 38851594)

Effects on cell and tissue processes:
- [daminozide results in decreased memory] which affects courtship behavior (PMID 38851594)
- daminozide results in decreased memory (PMID 38851594)
- daminozide results in increased neuron death, in Brain, Dopaminergic Neurons (PMID 38851594)
- daminozide results in increased neuron death, in Brain, Motor Neurons (PMID 38851594)
- daminozide results in increased neuron death, in Brain, Neurons (PMID 38851594)
